Pathway: protoheme degradation
Organism: Rattus norvegicus (Rat)

Class: Porphyrin-containing compound metabolism

Member: Biliverdin reductase A, gene Blvra, UniProt P46844, EC 1.3.1.24
  (4Z,15Z)-bilirubin IXalpha + NAD(+) = biliverdin IXalpha + NADH + H(+) [RHEA:15797] PMID:1371282, PMID:8020496
  (4Z,15Z)-bilirubin IXalpha + NADP(+) = biliverdin IXalpha + NADPH + H(+) [RHEA:15793] PMID:1371282, PMID:8020496
  Cofactors: Zn(2+)
  Location: Cytoplasm, cytosol
